tcnbb (ZFIN:ZDB-GENE-030131-12)
GO-CAM causal activity model. Organism: Danio rerio.

Annotated activities:
- tcnbb acts causally upstream of or within cellular response to xenobiotic stimulus [direct assay: PMID 18618001]